pentabromopseudilin (cpd31645) in ModelSEED biochemistry

formula C10H4Br5NO, charge 0, mass 552.66; SMILES Oc1c(Br)cc(Br)cc1-c1[nH]c(Br)c(Br)c1Br; InChIKey LXMNWKJHYOZUQL-UHFFFAOYSA-N

MetaCyc CPD-20554

Formed in:
- O2 + 2 H+ + 2,4-Dibromophenol + 2 Reduced-ferredoxins + 2,3,4-tribromo-1H-pyrrole <=> 2 H2O + 2 Oxidized-ferredoxins + pentabromopseudilin (rxn41934)
Consumed in:
- pentabromopseudilin <=> H+ + HBr + 2,3,5,7-tetrabromobenzofuro[3,2-b]pyrrole (rxn41884)